hexaprenyl diphosphate biosynthesis (MetaCyc pathway; reactions matched in BKMS-react)

1. (2E,6E)-farnesyl diphosphate + 3 isopentenyl diphosphate = 3 diphosphate + all-trans-hexaprenyl diphosphate
   enzyme: hexaprenyl diphosphate synthase [geranylgeranyl-diphosphate specific] (EC 2.5.1.82); hexaprenyl diphosphate synthase [(2E,6E)-farnesyl-diphosphate specific] (EC 2.5.1.83)
   note: 3-step reaction   see R02061+R07475+R05613; natural substrates
   ids: KEGG R09245; MetaCyc TRANS-PENTAPRENYLTRANSFERASE-RXN; BRENDA BR49313
Gene names in square brackets are Swiss-Prot proteins with that EC number.